Allicin (cpd04764) in ModelSEED biochemistry

formula C6H10OS2, charge 0, mass 162.0; SMILES C=CCSS(=O)CC=C; InChIKey JDLKFOPOAOFWQN-UHFFFAOYSA-N

Synonyms: 2-Propene-1-sulfinothioic acid S-2-propenyl ester; DADSO; S-Allyl acrylo-1-sulphinothioate; allylthiosulphinic acid allyl ester; diallyl thiosulfinate; diallyldisulfid-S-oxid

KEGG C07600; MetaCyc CPD-9275

Formed in:
- 2 allylsulfenate => H2O + Allicin (rxn25220)
- allylsulfenate + prop-2-enethial => Allicin (rxn25221)